Norethisterone enantate
KEGG drug D08285
Also called: Noristerat (TN)

Properties
Formula: C27H38O3
Exact mass: 410.2821
Mol weight: 410.59

Efficacy
Contraceptive, Progesterone receptor agonist

Targets
NR3C3 (PGR)

Pathways of the targets
Oocyte meiosis (hsa04114)
Progesterone-mediated oocyte maturation (hsa04914)
Estrogen signaling pathway (hsa04915)

Class
Hormonal agent
DG02004  Progesterone
DG01666  Progesterone receptor agonist

Classification
Anatomical Therapeutic Chemical (ATC) classification > G GENITO URINARY SYSTEM AND SEX HORMONES > G03 SEX HORMONES AND MODULATORS OF THE GENITAL SYSTEM > G03A HORMONAL CONTRACEPTIVES FOR SYSTEMIC USE > G03AC Progestogens > G03AC01 Norethisterone
Anatomical Therapeutic Chemical (ATC) classification > G GENITO URINARY SYSTEM AND SEX HORMONES > G03 SEX HORMONES AND MODULATORS OF THE GENITAL SYSTEM > G03D PROGESTOGENS > G03DC Estren derivatives > G03DC02 Norethisterone
Drug groups > Hormonal agent > DG02004  Progesterone > DG00456  Norethisterone
Drug groups > Hormonal agent > DG01666  Progesterone receptor agonist > DG00456  Norethisterone
Target-based classification of drugs > Nuclear receptors > Estrogen like receptors > 3-Ketosteroid receptor > NR3C3 (PGR)

Comment
Progestin
Same as: C14486
ATC code: G03AC01 G03DC02
Chemical structure group: DG00456
Product (DG00456): D00182<JP/US> D00953<US>

Cross-references
CAS: 3836-23-5
PubChem: 96024972
ChEBI: 34894
LigandBox: D08285
J-GLOBAL: J59.376A
